Pathway: triacylglycerol degradation
Organism: Homo sapiens (Human)

Class: Glycerolipid metabolism

Member: Hormone-sensitive lipase, gene LIPE, UniProt Q05469, EC 3.1.1.79, 3.1.1.23
  a diacylglycerol + H2O = a monoacylglycerol + a fatty acid + H(+) [RHEA:32731] PMID:19800417, PMID:8812477
  a triacylglycerol + H2O = a diacylglycerol + a fatty acid + H(+) [RHEA:12044] PMID:15955102, PMID:19800417
  a monoacylglycerol + H2O = glycerol + a fatty acid + H(+) [RHEA:15245]
  Hydrolyzes glycerol monoesters of long-chain fatty acids.
  1,2,3-tri-(9Z-octadecenoyl)-glycerol + H2O => 1,2-di-(9Z-octadecenoyl)-glycerol + (9Z)-octadecenoate + H(+) [RHEA:38379] PMID:19800417
  2,3-di-(9Z)-octadecenoyl-sn-glycerol + H2O => 2-(9Z-octadecenoyl)-glycerol + (9Z)-octadecenoate + H(+) [RHEA:38383] PMID:19800417
  cholesteryl (9Z-octadecenoate) + H2O => cholesterol + (9Z)-octadecenoate + H(+) [RHEA:33875] PMID:15716583
  1,2,3-tri-(9Z-octadecenoyl)-glycerol + H2O => di-(9Z)-octadecenoylglycerol + (9Z)-octadecenoate + H(+) [RHEA:38575] PMID:15955102
  all-trans-retinyl hexadecanoate + H2O => all-trans-retinol + hexadecanoate + H(+) [RHEA:13933] PMID:15955102
  1,2-di-(9Z-octadecenoyl)-glycerol + H2O => (9Z-octadecenoyl)-glycerol + (9Z)-octadecenoate + H(+) [RHEA:38455]
  2-(5Z,8Z,11Z,14Z-eicosatetraenoyl)-glycerol + H2O => glycerol + (5Z,8Z,11Z,14Z)-eicosatetraenoate + H(+) [RHEA:26132]
  1-(9Z-octadecenoyl)-glycerol + H2O => glycerol + (9Z)-octadecenoate + H(+) [RHEA:38487]
  2-(9Z-octadecenoyl)-glycerol + H2O => glycerol + (9Z)-octadecenoate + H(+) [RHEA:38491]
  1-O-hexadecyl-2-acetyl-sn-glycerol + H2O => 1-O-hexadecyl-sn-glycerol + acetate + H(+) [RHEA:38563]
  1,2-di-(9Z-octadecenoyl)-sn-glycerol + H2O => (9Z-octadecenoyl)-glycerol + (9Z)-octadecenoate + H(+) [RHEA:39935]
  1,3-di-(9Z-octadecenoyl)-glycerol + H2O => 1-(9Z-octadecenoyl)-glycerol + (9Z)-octadecenoate + H(+) [RHEA:39939]
  1,2-di-(9Z-octadecenoyl)-glycerol + H2O => 2-(9Z-octadecenoyl)-glycerol + (9Z)-octadecenoate + H(+) [RHEA:38659]
  Regulation: Retinyl ester hydrolase is inhibited by bis-p-nitrophenyl phosphate.
  Location: Cell membrane. Membrane, caveola. Cytoplasm, cytosol. Lipid droplet
Member: Monoglyceride lipase, gene MGLL, UniProt Q99685, EC 3.1.1.23
  Hydrolyzes glycerol monoesters of long-chain fatty acids. PMID:19029917, PMID:20079333, PMID:21049984, PMID:22969151, PMID:24368842
  a 1-acylglycerol + H2O => glycerol + a fatty acid + H(+) [RHEA:34019] PMID:20079333, PMID:22969151, PMID:24368842
  a 2-acylglycerol + H2O => glycerol + a fatty acid + H(+) [RHEA:44688] PMID:19029917, PMID:20079333, PMID:21049984, PMID:22969151, PMID:24368842
  1-octanoylglycerol + H2O => octanoate + glycerol + H(+) [RHEA:44328] PMID:22969151, PMID:24368842
  2-(5Z,8Z,11Z,14Z-eicosatetraenoyl)-glycerol + H2O => glycerol + (5Z,8Z,11Z,14Z)-eicosatetraenoate + H(+) [RHEA:26132] PMID:19029917, PMID:20079333, PMID:21049984, PMID:22969151, PMID:24368842
  1-decanoylglycerol + H2O => decanoate + glycerol + H(+) [RHEA:44320] PMID:22969151, PMID:24368842
  1-dodecanoylglycerol + H2O => dodecanoate + glycerol + H(+) [RHEA:44316] PMID:22969151, PMID:24368842
  1-tetradecanoylglycerol + H2O => tetradecanoate + glycerol + H(+) [RHEA:44312] PMID:22969151, PMID:24368842
  2-hexadecanoylglycerol + H2O => glycerol + hexadecanoate + H(+) [RHEA:39963] PMID:22969151, PMID:24368842
  1-(9Z-octadecenoyl)-glycerol + H2O => glycerol + (9Z)-octadecenoate + H(+) [RHEA:38487] PMID:20079333, PMID:22969151, PMID:24368842
  2-(9Z-octadecenoyl)-glycerol + H2O => glycerol + (9Z)-octadecenoate + H(+) [RHEA:38491] PMID:22969151, PMID:24368842
  2-(9Z,12Z-octadecadienoyl)-glycerol + H2O => (9Z,12Z)-octadecadienoate + glycerol + H(+) [RHEA:44732] PMID:22969151, PMID:24368842
  1-(5Z,8Z,11Z,14Z-eicosatetraenoyl)-glycerol + H2O => glycerol + (5Z,8Z,11Z,14Z)-eicosatetraenoate + H(+) [RHEA:44728] PMID:22969151, PMID:24368842
  1-(9Z,12Z-octadecadienoyl)-glycerol + H2O => (9Z,12Z)-octadecadienoate + glycerol + H(+) [RHEA:48428] PMID:22969151, PMID:24368842
  1-hexadecanoylglycerol + H2O => glycerol + hexadecanoate + H(+) [RHEA:39959] PMID:20079333
  1-octadecanoylglycerol + H2O => octadecanoate + glycerol + H(+) [RHEA:38363] PMID:20079333
  prostaglandin E2 1-glyceryl ester + H2O => prostaglandin E2 + glycerol + H(+) [RHEA:48296] PMID:21049984, PMID:24368842
  prostaglandin D2-1-glycerol ester + H2O => prostaglandin D2 + glycerol + H(+) [RHEA:45412] PMID:24368842
  2-glyceryl-15-deoxy-Delta(12,14)-prostaglandin J2 + H2O => 15-deoxy-Delta(12,14)-prostaglandin J2 + glycerol + H(+) [RHEA:45416] PMID:24368842
  prostaglandin F2alpha 1-glyceryl ester + H2O => prostaglandin F2alpha + glycerol + H(+) [RHEA:48300] PMID:21049984
  Location: Cytoplasm, cytosol. Membrane; Peripheral membrane protein
  Function: Converts monoacylglycerides to free fatty acids and glycerol (PubMed:19029917, PubMed:20079333, PubMed:21049984, PubMed:22969151, PubMed:24368842). Hydrolyzes the endocannabinoid 2-arachidonoylglycerol, and thereby contributes to the regulation of endocannabinoid signaling, nociperception and perception of pain (PubMed:19029917, PubMed:20079333, PubMed:21049984, PubMed:22969151, PubMed:24368842). Regulates the levels of fatty acids that serve as signaling molecules and promote cancer cell migration, invasion and tumor growth (PubMed:20079333).
  Evidence for the pathway: by similarity
Member: Pancreatic lipase-related protein 2, gene PNLIPRP2, UniProt P54317, EC 3.1.1.26, 3.1.1.3
  a triacylglycerol + H2O => a diacylglycerol + a fatty acid + H(+) [RHEA:12044] PMID:15287741, PMID:17401110, PMID:18702514, PMID:19451396, PMID:21652702, PMID:21865348, PMID:26494624
  a 1,2-diacyl-3-O-(beta-D-galactosyl)-sn-glycerol + 2 H2O => 3-beta-D-galactosyl-sn-glycerol + 2 a fatty acid + 2 H(+) [RHEA:13189] PMID:15287741, PMID:17401110, PMID:18702514, PMID:20083229
  1,2,3-tri-(9Z-octadecenoyl)-glycerol + H2O => di-(9Z)-octadecenoylglycerol + (9Z)-octadecenoate + H(+) [RHEA:38575] PMID:18702514, PMID:19451396, PMID:21652702, PMID:21865348, PMID:26494624
  di-(9Z)-octadecenoylglycerol + H2O => (9Z-octadecenoyl)-glycerol + (9Z)-octadecenoate + H(+) [RHEA:47868] PMID:21865348
  (9Z-octadecenoyl)-glycerol + H2O => glycerol + (9Z)-octadecenoate + H(+) [RHEA:39955] PMID:18702514, PMID:21865348
  1-(9Z-octadecenoyl)-glycerol + H2O => glycerol + (9Z)-octadecenoate + H(+) [RHEA:38487] PMID:17401110, PMID:18702514
  1,2,3-tripropanoylglycerol + H2O => dipropanoylglycerol + propanoate + H(+) [RHEA:48024] PMID:18702514
  1,2,3-tributanoylglycerol + H2O => dibutanoylglycerol + butanoate + H(+) [RHEA:40475] PMID:15287741, PMID:17401110, PMID:18702514, PMID:21652702, PMID:26494624
  1,2,3-trioctanoylglycerol + H2O => dioctanoylglycerol + octanoate + H(+) [RHEA:47864] PMID:15287741, PMID:17401110, PMID:18702514, PMID:21652702, PMID:26494624
  1,2-didecanoylglycerol + H2O => decanoylglycerol + decanoate + H(+) [RHEA:48596] PMID:15287741
  long chain 1,2-diacyl-3-O-beta-D-galactosyl-sn-glycerol + H2O => long chain acyl-3-O-beta-D-galactosyl-sn-glycerol + a fatty acid + H(+) [RHEA:48700] PMID:18702514
  1,2-dioctanoyl-3-O-beta-D-galactosyl-sn-glycerol + H2O => octanoyl-3-(beta-D-galactosyl)-sn-glycerol + octanoate + H(+) [RHEA:48696] PMID:20083229
  1,2-didodecanoyl-3-beta-D-galactosyl-sn-glycerol + H2O => dodecanoyl-3-beta-D-galactosyl-sn-glycerol + dodecanoate + H(+) [RHEA:48540] PMID:15287741, PMID:17401110, PMID:18702514
  1-beta-D-galactosyl-2,3-didodecanoyl-sn-glycerol + H2O => 1-beta-D-galactosyl-dodecanoyl-sn-glycerol + dodecanoate + H(+) [RHEA:48536] PMID:17401110
  a 1,2-diacyl-3-O-[alpha-D-galactosyl-(1->6)-beta-D-galactosyl]-sn-glycerol + H2O => acyl-3-O-[alpha-D-galactosyl-(1->6)-beta-D-galactosyl]-sn-glycerol + a fatty acid + H(+) [RHEA:48372] PMID:26494624
  long chain 1,2-diacyl-3-O-[alpha-D-galactosyl-(1->6)-beta-D-galactosyl]-sn-glycerol + H2O => long chain acyl-3-O-[alpha-D-galactosyl-(1->6)-beta-D-galactosyl]-sn-glycerol + a fatty acid + H(+) [RHEA:48708] PMID:20083229
  1,2-dioctanoyl-3-O-[alpha-D-galactosyl-(1->6)-beta-D-galactosyl]-sn-glycerol + H2O => octanoyl-3-O-[alpha-D-galactosyl-(1->6)-beta-D-galactosyl]-sn-glycerol + octanoate + H(+) [RHEA:48692] PMID:20083229
  1,2-didodecanoyl-3-O-[alpha-D-galactosyl-(1->6)-beta-D-galactosyl]-sn-glycerol + H2O => dodecanoyl-3-O-[alpha-D-galactosyl-(1->6)-beta-D-galactosyl]-sn-glycerol + dodecanoate + H(+) [RHEA:48516] PMID:17401110, PMID:18702514
  a 1,2-diacyl-sn-glycero-3-phosphocholine + H2O => a monoacyl-sn-glycero-3-phosphocholine + a fatty acid + H(+) [RHEA:44664] PMID:17401110, PMID:18702514
  Regulation: Regulated by CLPS and bile salts levels ranging 1-5 mM in neonates and 2-30 mM in healthy adults. CLPS stimulates milk fat digestion in the presence of 4 mM bile salts (PubMed:23732775). Triacylglycerol lipase activity toward short- and medium-chain triglycerides is inhibited by increasing concentrations of bile salts and weakly reactivated by CLPS (PubMed:15287741, PubMed:17401110, PubMed:21652702, PubMed:26494624). Optimal triacylglycerol lipase activity is reached at bile salts concentrations ranging from 0.1 to 0.5 mM and then decreases at concentrations higher than 1 mM (PubMed:15287741, PubMed:17401110, PubMed:21652702). Lipase activity toward long-chain glycerolipids is stimulated by CLPS in the presence of 4 mM bile salts (PubMed:21652702). Galactolipase activity is inhibited at high concentrations of bile salts (PubMed:20083229). Triacylglycerol lipase activity is inhibited by anti-obesity drug tetrahydrolipstatin (PubMed:17401110).
  Location: Secreted. Zymogen granule membrane; Peripheral membrane protein. Cell projection, neuron projection
  Function: Lipase that primarily hydrolyzes triglycerides and galactosylglycerides (PubMed:15287741, PubMed:17401110, PubMed:18702514, PubMed:19451396, PubMed:20083229, PubMed:21865348, PubMed:26494624). In neonates, may play a major role in pancreatic digestion of dietary fats such as milk fat globules enriched in long-chain triglycerides (PubMed:19824014, PubMed:21652702, PubMed:23732775). Hydrolyzes short-, medium- and long-chain fatty acyls in triglycerides without apparent positional specificity (PubMed:15287741, PubMed:17401110, PubMed:18702514, PubMed:21652702, PubMed:21865348). Can completely deacylate triacylglycerols (PubMed:21865348). When the liver matures and bile salt synthesis increases, likely functions mainly as a galactolipase and monoacylglycerol lipase. Hydrolyzes monogalactosyldiglycerols (MGDG) and digalactosyldiacylglycerols (DGDG) present in a plant-based diet, releasing long-chain polyunsaturated fatty acids (PubMed:15287741, PubMed:17401110, PubMed:18702514, PubMed:20083229, PubMed:26494624). Hydrolyzes medium- and long-chain fatty acyls in galactolipids (PubMed:18702514, PubMed:20083229). May act together with LIPF to hydrolyze partially digested triglycerides (PubMed:23732775). Hydrolyzes long-chain monoglycerides with high efficiency (PubMed:17401110, PubMed:21652702, PubMed:23732775). In cytotoxic T cells, contributes to perforin-dependent cell lysis, but is unlikely to mediate direct cytotoxicity (By similarity). Also has low phospholipase activity (PubMed:17401110, PubMed:18702514). In neurons, required for the localization of the phospholipid 1-oleoyl-2-palmitoyl-PC (OPPC) to neurite tips through acyl chain remodeling of membrane phospholipids (By similarity). The resulting OPPC-rich lipid membrane domain recruits the t-SNARE protein STX4 by selectively interacting with the STX4 transmembrane domain and this promotes surface expression of the dopamine transporter SLC6A3/DAT at neurite tips by facilitating fusion of SLC6A3-containing transport vesicles with the plasma membrane (By similarity).
  Evidence for the pathway: experimental (PMID:21865348)
Member: Pancreatic lipase-related protein 3, gene PNLIPRP3, UniProt Q17RR3, EC 3.1.1.3
  a triacylglycerol + H2O => a diacylglycerol + a fatty acid + H(+) [RHEA:12044]
  Location: Secreted
  Function: Hydrolyzes triglycerides into diglycerides and subsequently into monoglycerides and free fatty acids.
  Evidence for the pathway: by similarity
Member: Patatin-like phospholipase domain-containing protein 2, gene PNPLA2, UniProt Q96AD5, EC 3.1.1.3, 3.1.1.4
  a triacylglycerol + H2O => a diacylglycerol + a fatty acid + H(+) [RHEA:12044] PMID:15364929, PMID:15550674, PMID:16150821, PMID:16239926, PMID:17603008
  a triacylglycerol + H2O => a 1,2-diacylglycerol + a fatty acid + H(+) [RHEA:35667] PMID:17603008
  a triacylglycerol + H2O => a 1,3-diacylglycerol + a fatty acid + H(+) [RHEA:38495] PMID:17603008, PMID:15550674
  a triacyl-sn-glycerol + H2O => a 1,3-diacyl-sn-glycerol + a fatty acid + H(+) [RHEA:43732]
  a triacyl-sn-glycerol + H2O => a 2,3-diacyl-sn-glycerol + a fatty acid + H(+) [RHEA:38499]
  a 1-acylglycerol + a 1,3-diacylglycerol => a triacylglycerol + glycerol [RHEA:44440] PMID:15364929
  a 1-acylglycerol + a 1,2-diacylglycerol => a triacylglycerol + glycerol [RHEA:44436] PMID:15364929
  2 a 1-acylglycerol => a 1,2-diacylglycerol + glycerol [RHEA:44432] PMID:15364929
  a triacylglycerol + all-trans-retinol => an all-trans-retinyl ester + a diacylglycerol [RHEA:44676] PMID:17603008
  1,2,3-tri-(9Z-octadecenoyl)-glycerol + H2O => 1,2-di-(9Z-octadecenoyl)-glycerol + (9Z)-octadecenoate + H(+) [RHEA:38379] PMID:17603008, PMID:15550674
  1,2,3-tri-(9Z-octadecenoyl)-glycerol + H2O => 1,3-di-(9Z-octadecenoyl)-glycerol + (9Z)-octadecenoate + H(+) [RHEA:38387] PMID:17603008
  1-(9Z-octadecenoyl)-glycerol + 1,3-di-(9Z-octadecenoyl)-glycerol => 1,2,3-tri-(9Z-octadecenoyl)-glycerol + glycerol [RHEA:38331] PMID:15364929
  1-(9Z-octadecenoyl)-glycerol + 1,2-di-(9Z-octadecenoyl)-glycerol => 1,2,3-tri-(9Z-octadecenoyl)-glycerol + glycerol [RHEA:38327] PMID:15364929
  2 1-(9Z-octadecenoyl)-glycerol => 1,2-di-(9Z-octadecenoyl)-glycerol + glycerol [RHEA:38323] PMID:15364929
  1,2,3-tri-(9Z-octadecenoyl)-glycerol + all-trans-retinol => all-trans-retinyl 9Z-octadecenoate + di-(9Z)-octadecenoylglycerol [RHEA:39987] PMID:17603008
  1,2,3-tri-(9Z)-hexadecenoylglycerol + H2O => 1,3-di-(9Z)-hexadecenoylglycerol + (9Z)-hexadecenoate + H(+) [RHEA:38395]
  1,2,3-tri-(9Z,12Z)-octadecadienoylglycerol + H2O => 1,3-di-(9Z,12Z)-octadecadienoylglycerol + (9Z,12Z)-octadecadienoate + H(+) [RHEA:38403]
  1,2,3-tri-(9Z,12Z,15Z)-octadecatrienoylglycerol + H2O => 1,3-di-(9Z,12Z,15Z)-octadecatrienoylglycerol + (9Z,12Z,15Z)-octadecatrienoate + H(+) [RHEA:38411]
  1,3-di-(9Z)-octadecenoyl-2-hexadecanoylglycerol + H2O => 1,3-di-(9Z-octadecenoyl)-glycerol + hexadecanoate + H(+) [RHEA:38419]
  1,2-di-(9Z)-octadecenoyl-3-hexadecanoyl-sn-glycerol + H2O => 1-(9Z)-octadecenoyl-3-hexadecanoyl-sn-glycerol + (9Z)-octadecenoate + H(+) [RHEA:38423]
  1-hexadecanoyl-2,3-di-(9Z)-octadecenoyl-sn-glycerol + H2O => 1-hexadecanoyl-3-(9Z)-octadecenoyl-sn-glycerol + (9Z)-octadecenoate + H(+) [RHEA:38647]
  1,2,3-tri-(9Z-octadecenoyl)-glycerol + H2O => 2,3-di-(9Z)-octadecenoyl-sn-glycerol + (9Z)-octadecenoate + H(+) [RHEA:38391]
  1,2,3-tri-(9Z)-hexadecenoylglycerol + H2O => 2,3-di-(9Z)-hexadecenoyl-sn-glycerol + (9Z)-hexadecenoate + H(+) [RHEA:38399]
  1,2,3-tri-(9Z,12Z)-octadecadienoylglycerol + H2O => 2,3-di-(9Z,12Z)-octadecadienoyl-sn-glycerol + (9Z,12Z)-octadecadienoate + H(+) [RHEA:38407]
  1,2,3-tri-(9Z,12Z,15Z)-octadecatrienoylglycerol + H2O => 2,3-di-(9Z,12Z,15Z)-octadecatrienoyl-sn-glycerol + (9Z,12Z,15Z)-octadecatrienoate + H(+) [RHEA:38415]
  1,3-di-(9Z)-octadecenoyl-2-hexadecanoylglycerol + H2O => 2-hexadecanoyl-3-(9Z)-octadecenoyl-sn-glycerol + (9Z)-octadecenoate + H(+) [RHEA:38431]
  1-hexadecanoyl-2,3-di-(9Z)-octadecenoyl-sn-glycerol + H2O => 2,3-di-(9Z)-octadecenoyl-sn-glycerol + hexadecanoate + H(+) [RHEA:38427]
  1,2-di-(9Z)-octadecenoyl-3-hexadecanoyl-sn-glycerol + H2O => 2-(9Z-octadecenoyl)-3-hexadecanoyl-sn-glycerol + (9Z)-octadecenoate + H(+) [RHEA:38643]
  a 1,2-diacyl-sn-glycero-3-phosphocholine + H2O => a 1-acyl-sn-glycero-3-phosphocholine + a fatty acid + H(+) [RHEA:15801] PMID:15364929, PMID:17032652
  1,2,3-tri-(9Z-octadecenoyl)-glycerol + 9-hydroxy-octadecanoate = 9-(9Z-octadecenoyloxy)-octadecanoate + 2,3-di-(9Z)-octadecenoyl-sn-glycerol [RHEA:75011] PMID:35676490
  1-hexadecanoyl-2,3-di-(9Z)-octadecenoyl-sn-glycerol + 9-hydroxy-octadecanoate = 9-hexadecanoyloxy-octadecanoate + 2,3-di-(9Z)-octadecenoyl-sn-glycerol [RHEA:75015] PMID:35676490
  1,2,3-tri-(10Z)-heptadecenoylglycerol + 9-hydroxy-octadecanoate = 2,3-di-(10Z-heptadecenoyl)-sn-glycerol + 9-(10Z-heptadecenoyloxy)-octadecanoate [RHEA:75019] PMID:35676490
  1,2,3-tri-(9Z,12Z)-octadecadienoylglycerol + 9-hydroxy-octadecanoate = 2,3-di-(9Z,12Z)-octadecadienoyl-sn-glycerol + 9-(9Z,12Z-octadecadienoyloxy)-octadecanoate [RHEA:75023] PMID:35676490
  1,2,3-tri-(9Z)-hexadecenoylglycerol + 9-hydroxy-octadecanoate = 2,3-di-(9Z)-hexadecenoyl-sn-glycerol + 9-(9Z-hexadecenoyloxy)-octadecanoate [RHEA:75027] PMID:35676490
  9-hydroxy-octadecanoate + 1,2-di-(9Z-octadecenoyl)-sn-glycerol = 9-(9Z-octadecenoyloxy)-octadecanoate + 2-(9Z-octadecenoyl)-glycerol [RHEA:75031] PMID:35676490
  1-hexadecanoyl-2,3-di-(9Z)-octadecenoyl-sn-glycerol + 9-hydroxy-octadecanoate = 1-hexadecanoyl-3-(9Z)-octadecenoyl-sn-glycerol + 9-(9Z-octadecenoyloxy)-octadecanoate [RHEA:75035] PMID:35676490
  Regulation: The triglyceride lipase activity is inhibited by BEL ((E)-6-(bromomethylene)-3-(1-naphthalenyl)-2H-tetrahydropyran-2-one), a suicide substrate inhibitor (PubMed:17032652). No differences in the acylglycerol transacylase was detected in the presence or absence of ATP (PubMed:15364929).
  Location: Lipid droplet. Cell membrane; Multi-pass membrane protein. Cytoplasm
  Function: Catalyzes the initial step in triglyceride hydrolysis in adipocyte and non-adipocyte lipid droplets (PubMed:15364929, PubMed:15550674, PubMed:16150821, PubMed:16239926, PubMed:17603008, PubMed:34903883). Exhibits a strong preference for the hydrolysis of long-chain fatty acid esters at the sn-2 position of the glycerol backbone and acts coordinately with LIPE/HLS and DGAT2 within the lipolytic cascade (By similarity). Also possesses acylglycerol transacylase and phospholipase A2 activities (PubMed:15364929, PubMed:17032652, PubMed:17603008). Transfers fatty acid from triglyceride to retinol, hydrolyzes retinylesters, and generates 1,3-diacylglycerol from triglycerides (PubMed:17603008). Regulates adiposome size and may be involved in the degradation of adiposomes (PubMed:16239926). Catalyzes the formation of an ester bond between hydroxy fatty acids and fatty acids derived from triglycerides or diglycerides to generate fatty acid esters of hydroxy fatty acids (FAHFAs) in adipocytes (PubMed:35676490). Acts antagonistically with LDAH in regulation of cellular lipid stores (PubMed:28578400). Inhibits LDAH-stimulated lipid droplet fusion (PubMed:28578400). May play an important role in energy homeostasis (By similarity). May play a role in the response of the organism to starvation, enhancing hydrolysis of triglycerides and providing free fatty acids to other tissues to be oxidized in situations of energy depletion (By similarity).
